Organism: Citrobacter koseri ATCC BAA-895
Source: RegPrecise 3
Regulator type: RNA regulatory element
Size: 4 genes in 1 operons
Method: comparative genomics reconstruction; positions are relative to the first gene's start codon

Regulated operons:
Operon leuA-leuB-leuC-leuD
  Element: TGGAGTTGATTTAAT... at -190 (score 136.4)
  leuA (CKO_03304): 2-isopropylmalate synthase (EC 2.3.3.13)
  leuB (CKO_03305): 3-isopropylmalate dehydrogenase (EC 1.1.1.85)
  leuC (CKO_03306): 3-isopropylmalate dehydratase large subunit (EC 4.2.1.33)
  leuD (CKO_03307): 3-isopropylmalate dehydratase small subunit (EC 4.2.1.33)

Regulon: Leu_leader regulon
Biological process: Branched-chain amino acid biosynthesis
Regulator family: RF00512
Regulog: Leu_leader - Enterobacteriales
